Caption: Proposed model of cell wall lipid reorganization in M. tuberculosis. The beta-oxidation cycle of M. tuberculosis has two pathways that lead to the synthesis of either acetyl-CoA/malonyl CoA or propionyl-CoA/methylmalonyl-CoA (Munoz-Elias and McKinney ). The synthesis of these metabolites is determined according to cytoplasmic availability of fatty acid precursors. In wild-type M. tuberculosis, the mce1 operon (a putative MA importer) is repressed during the first 4–8 weeks of infection in mice (Uchida et al. ), or when the organism is intracellular (Casali, White and Riley ). During this period, the acetyl-CoA pathway may be favored, which causes gradual free mycolate (FM) accumulation on the bacterial surface (Cantrell et al. ) with a block in MA import (indicated in red) (Dunphy et al. ), while diacylated sulfoglycolipid (Ac2SGL), poly and diacyltrehalose (PAT/DAT) and phthiocerol dimycocerosates (PDIM) export decreases (indicated in blue). The cell wall thickened with excess FM allows M. tuberculosis to resist host effector cells and molecules. However, the thickened cell wall also limits nutrient uptake, which eventually triggers a starvation response, which will induce the mce1 operon to be turned on and M. tuberculosis to synthesize the MA transporter in the inner membrane to import MA from its surface back into the cytoplasm (Dunphy et al. ). The imported MA degraded in the cytoplasm enters the propionyl CoA/methylmalonyl CoA synthetic pathway that will favor transport of proinflammatory lipids to the bacterial surface and bacterial replication. Although we have no evidence that these lipid changes actually occur in vivo, we hypothesize that these lipid changes in the cell wall may induce different host responses that determine clinical outcome of an infection. The rapid progression to death in mice infected with the mce1 operon mutant (Shimono et al. ), which is constitutively diminished in its ability to import FM (Dunphy et al. ), is an example of a clinical outcome that may be due to the cell wall lipid changes in this mutant. (AG: arabinogalactan layer; PG: peptidoglycan layer; CM: cytoplasmic membrane; SL-1: sulfoglycolipid-1; TMM: trehalose monomycolate; TDM: trehalose dimycolate).
Paper: Comparative metabolic profiling of mce1 operon mutant vs wild-type Mycobacterium tuberculosis strains. Adriano Queiroz, et al. Pathog Dis. 2015 Nov;73(8):ftv066. PMC4626588, F5
Pathway figure: Proposed model of cell wall lipid reorganization in M
